Candidate Homo sapiens genes, from OCR of the figure and alias matching: ACOX1, MAF, BACH1

Paper: PMC7250321
Pathway figure: EV71 induces neural cell apoptosis and autophagy through promoting ACOX1 downregulation and ROS accumulation
